A drug

## Properties
  Formula: C20H33NO7
  Exact mass: 399.2257
  Mol weight: 399.48

## Efficacy
  Antihypertensive, Neprilysin inhibitor

## Targets
  MME (CD10)

## Pathways of the targets
  Renin-angiotensin system (hsa04614)

## Class
  Cardiovascular agent
  DG03345  Neprilysin inhibitor

Name of this drug: Candoxatrilat (USAN/INN)
KEGG drug D03349

## Classification
  Drug groups > Cardiovascular agent > DG03345  Neprilysin inhibitor
  Target-based classification of drugs > Peptidases and inhibitors > Metallo peptidases > Family M13 > MME (CD10)

## Cross-references
  CAS: 123122-54-3
  PubChem: 17397499
  LigandBox: D03349
  NIKKAJI: J384.296G
